Reaction: nitrite (MNXM107) + 2 NADP(+) (MNXM5) + catechol (MNXM731896) + H2O (WATER) = 2 H(+) (MNXM1) + 2-nitrophenol (MNXM3468) + O2 (MNXM735438) + 2 NADPH (MNXM738702)
Mass and charge balanced.
Compounds:
- nitrite (MNXM107; chebi:16301), NO2, charge -1, SMILES O=N[O-]
- NADP(+) (MNXM5; chebi:58349), C21H25N7O17P3, charge -3, SMILES NC(=O)C1=CC=C[N+]([C@@H]2O[C@H](COP(=O)([O-])OP(=O)([O-])OC[C@H]3O[C@@H](N4C=NC5=C4N=CN=C5N)[C@H](OP(=O)([O-])[O-])[C@@H]3O)[C@@H](O)[C@H]2O)=C1
- catechol (MNXM731896; chebi:18135), C6H6O2, charge 0, SMILES OC1=CC=CC=C1O
- H2O (WATER; mnx:WATER), H2O, charge 0, SMILES [H]O[H]
- H(+) (MNXM1; mnx:PROTON), H, charge 1, SMILES [H+]
- 2-nitrophenol (MNXM3468; chebi:57703), C6H4NO3, charge -1, SMILES O=[N+]([O-])C1=C([O-])C=CC=C1
- O2 (MNXM735438; chebi:15379), O2, charge 0, SMILES O=O
- NADPH (MNXM738702; chebi:57783), C21H26N7O17P3, charge -4, SMILES NC(=O)C1=CN([C@@H]2O[C@H](COP(=O)([O-])OP(=O)([O-])OC[C@H]3O[C@@H](N4C=NC5=C4N=CN=C5N)[C@H](OP(=O)([O-])[O-])[C@@H]3O)[C@@H](O)[C@H]2O)C=CC1

The same reaction in each source database:
- KEGG: 2-Nitrophenol + Oxygen + 2 NADPH + 2 H+ <=> Catechol + Nitrite + 2 NADP+ + H2O
- MetaCyc: 2-nitrophenol + dioxygen + 2 NADPH + 2 H+ => catechol + nitrite + H2O + 2 NADP+
- Rhea: 2-nitrophenol + 2 NADPH + O2 + 2 H(+) = catechol + nitrite + 2 NADP(+) + H2O
- ModelSEED: 2 NADPH + O2 + 3 H+ + 2-Nitrophenol = H2O + 2 NADP + Nitrite + Catechol

Names: 2-nitrophenol,NADPH:oxygen 2-oxidoreductase (2-hydroxylating, nitrite-forming); 2-nitrophenol,NADPH:oxygen 2-oxidoreductase (2-hydroxylating,nitrite-forming); R00828; 2-nitrophenol 2-monooxygenase
EC numbers: 1.14.13.31 (2-nitrophenol 2-monooxygenase)
Source identifiers: KEGG R00828, MetaCyc 2-NITROPHENOL-2-MONOOXYGENASE-RXN, Rhea 19457, ModelSEED rxn14269
MetaNetX MNXR106710
